Terfenadine
Cavia porcellus, Comparative Toxicogenomics Database, MeSH D016593

Terfenadine results in decreased activity of protein:
- KCNH2 (PMID 14975710)

Interactions in context:
- Terfenadine binds to and results in decreased activity of HRH1 protein (PMID 7612054)
- Terfenadine inhibits the reaction [mizolastine binds to HRH1 protein] (PMID 7612054)

Effects on cell and tissue processes:
- Terfenadine results in increased negative regulation of voltage-gated potassium channel activity involved in ventricular cardiac muscle cell action potential repolarization, in Heart (PMID 25822712)
